Pathway figure: Decoding the significance of TERT gene in Polycystic Ovary Syndrome: From molecular mechanisms to emerging diagnostic and therapeutic strategies
Paper: Decoding the significance of TERT gene in Polycystic Ovary Syndrome: From molecular mechanisms to emerging diagnostic and therapeutic strategies. Piyush Jagdish Balgote, et al. J Ovarian Res. 2026;19(NA). PMC13101303, F7
Possible Homo sapiens genes, matched automatically to the figure's text: TERT, TERC, SOX2, KLF4

Caption: A schematic representation of Telomerase modulation in GCs and its involvement in PCOS ovarian function and dysfunction (The left panel shows a downregulated mechanism in GC function in PCOS patients, causing oxidative stress, inflammation, and cell death. On the right panel, an elevated pathway, supported by increased TA and estrogen signaling, has been shown to restore ovarian function)
